MNXR108788: R04289

Reaction: CMP-N-glycoloyl-beta-neuraminate (MNXM1104124) = a glycolipid (MNXM4601)
Not balanced or not checked.
Compounds:
- CMP-N-glycoloyl-beta-neuraminate (MNXM1104124; chebi:58376), C20H29N4O17P, charge -2, SMILES NC1=NC(=O)N([C@@H]2O[C@H](COP(=O)([O-])O[C@@]3(C(=O)[O-])C[C@H](O)[C@@H](NC(=O)CO)[C@H]([C@H](O)[C@H](O)CO)O3)[C@@H](O)[C@H]2O)C=C1
- a glycolipid (MNXM4601; chebi:33563)

The same reaction in each source database:
- KEGG R04289: CMP-N-glycoloylneuraminate <=> Glycolipid
- ModelSEED rxn06639 (R04289): CMP-NeuNGc = Glycolipid
